EC 1.1.3.4: glucose oxidase (BRENDA) (part 5 of 13)

Inhibitors (-) (continued):
- NaNO3 (a competitive inhibitor of glucose oxidase); Aspergillus niger [Kagan 2013]
- NaNO3 (non-competitive inhibition in microemulsion and in aqueous medium); Aspergillus niger [Gupta 2003]
- Ni2+; Aspergillus niger [Jithendar 2015]
- o-phthalate; Phanerodontia chrysosporium [Kelley 1988]
- o-phthalate (88% inhibition at 50 mM); Phanerodontia chrysosporium [Kelley 1986]
- oxygen; Aspergillus niger, Penicillium amagasakiense [Courjean 2011]
- p-chloromercuribenzoate; Aspergillus niger [Wong 2008]
- Pb2+; Aspergillus niger [Jithendar 2015]
- Pb2+ (45% residual activity at 1 mM); Penicillium chrysogenum [Bhatti 2009]
- phenylhydrazine; Aspergillus niger [Bankar 2009]
- phenylhydrazine (30% inhibition at 1 mM); Talaromyces purpureogenus [Nakamatsu 1975]
- phenylhydrazine (partial); Penicillium amagasakiense [Bentley 1963]
- phenylmercuric acetate; Pleurotus ostreatus, Aspergillus niger [Shin 1993, Wong 2008]
- PMSF (decreases the enzyme activity by about 18% at 2 mM); Aspergillus niger [Meng 2014]
- putrescine (i.e. 1,4-diaminobutane); Aspergillus niger [Voet 1984]
- ribose (incubation of Aspergillus niger glucose oxidase with 1 mM ribose for up to 8 days results in 96% loss in activity); Aspergillus niger [Jairajpuri 2008]
- Semicarbazide; cellular organism [Schepartz 1964]
- Semicarbazide (20% inhibition at 10 mM); Penicillium amagasakiense [Bentley 1963]
- sodium bisulfate; Aspergillus niger [Bankar 2009]
- Sodium bisulfite (partial); Penicillium amagasakiense [Bentley 1963]
- sodium cholate (non-competitive inhibition in microemulsion); Aspergillus niger [Gupta 2003]
- Sodium nitrate (13% inhibition at 10 mM); Penicillium amagasakiense [Bentley 1963]
- Zn2+; Aspergillus niger [Jithendar 2015]

Ki:
- 39.8 mM for ammonium chloride (pH and temperature not specified in the publication); Penicillium adametzii [Eryomin 2009]

IC50:
- 0.000662 mM for Ag+ (pH 4.0, 40°C); Aspergillus niger [Wu 2017]
- 0.0126 mM for Cu2+ (pH 4.0, 40°C); Aspergillus niger [Wu 2017]

KM:
- KM-value of immunoaffinity-layered glucose oxidase preparations remains unaltered; Aspergillus niger [Jan 2004]
- Michaelis-Menten kinetics; Aspergillus niger [Seehuber 2013, Mecheri 2015, Yu 2014, Blazic 2013]
- Michaelis-Menten kinetics of immobilized enzyme GOx and free enzyme GOx; Aspergillus niger [Balistreri 2016]
- Michaelis-Menten kinetics, overview; Aspergillus niger [Cao 2012]
- choline, glucose, myo-inositol, methanol, ethanol, 1-pentanol, benzyl alcohol, 2-phenylethanol, cholesterol or lauryl alcohol tested as potential substrates, recombinant protein devoid of either oxidase or dehydrogenase activity; Malassezia sympodialis [Zargari 2007]
- enzyme thermodynamics and kinetics; Aspergillus niger [Jithendar 2015]
- kinetic limitations of a bioelectrochemical electrode using carbon nanotube-attached glucose oxidase for biofuel cells. Carbon nanotube-supported glucose oxidase is examined in the presence of 1,4-benzoquinone. The intrinsic Michaelis parameters of the reaction catalyzed by carbon nanotube-glucose-oxidase are very close to those of native enzyme. However, the Nafion entrapment of carbon nanotube-glucose-oxidase for an electrode results in a much lower activity due to the limited availability of the embedded enzyme. Kinetic studies reveal that the biofuel cell employing such an enzyme electrode only generate a power density equivalent to less than 40% of the reaction capability of the enzyme on electrode. Factors such as electron and proton transfer resistances can be more overwhelming than the heterogeneous reaction kinetics in limiting the power generation of such biofuel cells; Aspergillus niger [Zhao 2009]
- kinetics; Penicillium adametzii [Eryomin 2006]
- kinetics of enzyme-pentacyanoferrate(III)-nucleophilic ligands-complex interactions, detailed overview; Aspergillus niger [Tetianec 2005]
- steady-state kinetics, overview; Aspergillus niger [Holland 2011]
- substrate specificity and steady state kinetics, overview; Streptomyces coelicolor [Van Hellemond 2009]
- thermodynamics; Aspergillus niger [Bhatti 2006]
- values for glyco-enzyme and aglyco-enzyme; Penicillium amagasakiense [Kim 1991]
- 0.019 mM for [(1,8-dimethyl-4,5-phenanthroline)3Ru(II)]PF6- (pH 7.3, 30°C); Aspergillus niger [Ivanova 2003]
- 0.019 mM for beta-D-glucose (native enzyme in solution, pH 5.5, temperature not specified in the publication); Aspergillus niger [Seehuber 2013]
- 0.0313 mM for [(2,2'-(4,4'dimethyl)bipyridine)2(Cl)2Ru(III)]PF6- (pH 7.3, 30°C); Aspergillus niger [Ivanova 2003]
- 0.0368 mM for 2,6-dichloroindophenol; Talaromyces pinophilus [Rando 1997]
- 0.0513 mM for [(2,2'-bipyridine)2(SCN-)2Ru(III)] (pH 7.3, 30°C); Aspergillus niger [Ivanova 2003]
- 0.057 mM for [(2,2'-bipyridine)3Ru(II)]PF6- (pH 7.3, 30°C); Aspergillus niger [Ivanova 2003]
- 0.0638 mM for ferrocinium-methanol (recombinant enzyme yGOXpenag, pH 6.0, 50°C); Penicillium amagasakiense [Courjean 2011]
- 0.0922 mM for [(2,2'-bipyridine)2(CO32-)1/2Ru(III)] (pH 7.3, 30°C); Aspergillus niger [Ivanova 2003]
- 0.1107 mM for ferrocinium-methanol (native enzyme, pH 6.5, 70°C); Aspergillus niger [Courjean 2011]
- 0.149 mM for beta-D-glucose (immobilized enzyme, pH and temperature not specified in the publication); Aspergillus niger [Kang 2017]
- 0.153 mM for [(2,2'-bipyridine)2(H2O)2Ru(III)]PF6- (pH 7.3, 30°C); Aspergillus niger [Ivanova 2003]
- 0.18 mM for O2 (periodate-oxidized enzyme); Aspergillus niger [Nakamura 1976]
- 0.19 mM for di-(2,2'-bipyridinyl)ruthenium(III)dichloride (pH 7.3, 30°C); Aspergillus niger [Ivanova 2003]
- 0.2 mM for O2 (native enzyme); Aspergillus niger [Nakamura 1976]
- 0.32 mM for xylitol (pH 7.5, 30°C); Streptomyces coelicolor [Van Hellemond 2009]
- 0.52 mM for [(2,2'-(4,4'dimethyl)bipyridine)2(Cl)2Ru(III)] (pH 7.3, 30°C); Aspergillus niger [Ivanova 2003]
- 0.694 mM for [(1,10-phenanthroline)2(Cl)2Ru(III)] (pH 7.3, 30°C); Aspergillus niger [Ivanova 2003]
- 0.95 mM for O2; Phanerodontia chrysosporium [Kelley 1988, Kelley 1986]
- 1.34 mM for beta-D-glucose; Pleurotus ostreatus [Shin 1993]
- 1.4 mM for D-sorbitol (pH 7.5, 30°C); Streptomyces coelicolor [Van Hellemond 2009]
- 1.51-3.4 mM for beta-D-glucose (depending on O2-concentration, comparison of values with enzyme immobilized on various materials); Aspergillus niger [Cho 1978]
- 1.6 mM for beta-D-glucose (64°C, pH not specified in the publication); Goffeauzyma gastrica [Yuivar 2017]
- 1.9 mM for beta-D-glucose (0.05 M Tris buffer, pH 8); Penicillium amagasakiense [Kalisz 1997]
- 1.9 mM for beta-D-glucose (purified enzyme under argon, in 20 mM phosphate buffer pH 7.4 at 37°C); Aspergillus niger [Gao 2009]
- 10 mM for (R)-1-phenyl-1,2-ethanediol (pH 7.5, 30°C); Streptomyces coelicolor [Van Hellemond 2009]
- 10.5 mM for beta-D-glucose (in 50 mM sodium acetate buffer (pH 5.4). at 45°C); Penicillium chrysogenum [Bhatti 2009]
- 105.2 mM for D-xylose; Phanerodontia chrysosporium [Kelley 1988, Kelley 1986]
- 106 mM for beta-D-glucose (pH 4.27, 35°C); Aspergillus niger [Wohlfahrt 2004]
- 106 mM for D-mannose (recombinant enzyme); Penicillium amagasakiense [Witt 1998]
- 11 mM for beta-D-glucose; Talaromyces purpureogenus, Penicillium amagasakiense [Nakamatsu 1975, Hayashi 1976]
- 11.43 mM for beta-D-glucose (recombinant mutant M12 expressed in Pichia pastoris, pH 7.4, 25°C); Aspergillus niger [Kovacevic 2014]
- 11.7 mM for beta-D-glucose (recombinant enzyme yGOXpenag, using O2 as cosubstrate, pH 6.0, 50°C); Penicillium amagasakiense [Courjean 2011]
- 11.9 mM for beta-D-glucose (purified enzyme under O2, in 20 mM phosphate buffer pH 7.4 at 37°C); Aspergillus niger [Gao 2009]
- 117 mM for D-maltose; Talaromyces variabilis [Garzillo 1995]
- 12 mM for beta-D-glucose (enzyme adsorbed on 11-amino-1-undecanethiol coated matrix, pH 5.5, temperature not specified in the publication); Aspergillus niger [Seehuber 2013]
- 12.42 mM for beta-D-glucose (in the presence of 0.6 M trehalose, at 25°C); Aspergillus niger [Paz-Alfaro 2009]
- 12.5 mM for D-glucose; Talaromyces purpureogenus [Nakamatsu 1975]
- 13.3 mM for beta-D-glucose (25°C, pH 6.0, mutant enzyme F418V); Penicillium amagasakiense [Witt 2000]
- 13.33 mM for beta-D-glucose (recombinant mutant M12 enzyme expressed in Pichia pastoris, pH 5.5, 25°C); Aspergillus niger [Kovacevic 2014]
- 13.5 mM for D-glucose (pH 5.0, 28°C, native enzyme); Talaromyces variabilis [Crognale 2006]
- 130 mM for beta-D-glucose (pH 3.88, 35°C); Aspergillus niger [Wohlfahrt 2004]
- 14.7-15.3 mM for beta-D-glucose (pH 5.0, 25°C); Talaromyces funiculosus [Semashko 2003]
- 14.98 mM for beta-D-glucose (pH 5.5, temperature not specified in the publication, mutant enzyme T30V/I94V/A162T); Aspergillus niger [Petrovic 2017]
- 15 mM for beta-D-glucose (mutant H447C, pH and temperature not specified in the publication); Aspergillus niger [Holland 2011]
- 15.25 mM for D-glucose (pH 5.0, 28°C, recombinant enzyme); Talaromyces variabilis [Crognale 2006]
- 15.6 mM for D-glucose (pH 5.0, 25°C, enzyme fraction 1); Penicillium adametzii [Eryomin 2006]
- 150 mM for 1,2-Butanediol (pH 7.5, 30°C); Streptomyces coelicolor [Van Hellemond 2009]
- 16 mM for beta-D-glucose (pH 5.5, 25°C, mutant enzyme B11-GOx); Aspergillus niger [Yu 2011]
- 16 mM for beta-D-glucose (recombinant enzyme mutant B11, pH 5.5, 25°C); Aspergillus niger [Blazic 2013]
- 16.5 mM for beta-D-glucose (0.1 M sodium acetate buffer, pH 4); Penicillium amagasakiense [Kalisz 1997]
- 16.95 mM for beta-D-glucose (recombinant enzyme, in 0.1 M sodium phosphate buffer, pH 6.0, at 35°C); Aspergillus niger [Guo 2010]
- 162 mM for D-fructose; Talaromyces variabilis [Garzillo 1995]
- 17.5 mM for beta-D-glucose (pH 5.1, 37°C, unmodified enzyme); Aspergillus niger [Halalipour 2017]
- 170 mM for 1,2,4-butanetriol (pH 7.5, 30°C); Streptomyces coelicolor [Van Hellemond 2009]
- 18.1 mM for beta-D-glucose (recombinant mutant M12 enzyme expressed in Saccharomyces cerevisiae, pH 5.5, 25°C); Aspergillus niger [Kovacevic 2014]
- 18.2 mM for beta-D-glucose (recombinant enzyme yGOXpenag, using ferrocinium-methanol as cosubstrate, pH 6.0, 50°C); Penicillium amagasakiense [Courjean 2011]
- 18.4 mM for beta-D-glucose (pH 7.0, 25°C); Penicillium sp. [Simpson 2007]
- 18.54 mM for beta-D-glucose (pH 5.5, temperature not specified in the publication, mutant enzyme T30V/I94V/A162T/R537K/M556V); Aspergillus niger [Petrovic 2017]
- 18.76 mM for beta-D-glucose (in the absence of trehalose, at 25°C); Aspergillus niger [Paz-Alfaro 2009]
- 19.76 mM for beta-D-glucose (pH 5.5, temperature not specified in the publication, mutant enzyme T30V/R37K/I94V/V106I/A162T/M556V); Aspergillus niger [Petrovic 2017]
- 2 mM for beta-D-glucose (0.1 M Tris buffer, pH 8); Penicillium amagasakiense [Kalisz 1997]
- 2-14 mM for beta-D-glucose (pH 3.45, 35°C); Aspergillus niger [Wohlfahrt 2004]
- 2-4 mM for beta-D-glucose (25°C, pH 6.0, mutant enzyme Y73F); Penicillium amagasakiense [Witt 2000]
- 2.1 mM for beta-D-glucose (second polyethyleneimine/GOD bilayer); Aspergillus niger [Zhang 2004]
- 2.43 mM for phenazine methosulfate (pH 4.7); Aspergillus niger [Wohlfahrt 2004]
- 2.5 mM for beta-D-glucose (non-purified enzyme under argon, in 20 mM phosphate buffer pH 7.4 at 37°C); Aspergillus niger [Gao 2009]
- 2.5 mM for beta-D-glucose (recombinant wild-type enzyme, pH 7.0, 37°C, with Os-(tpy)(MeCOOH-bpy)Cl2, immobilized enzyme); Penicillium amagasakiense [Suraniti 2013]
- 2.6 mM for beta-D-glucose (recombinant mutant K424E, pH 7.0, 37°C, with Os-(tpy)(MeCOOH-bpy)Cl2, immobilized enzyme); Penicillium amagasakiense [Suraniti 2013]
- 2.9 mM for beta-D-glucose (first polyethyleneimine/GOD bilayer); Aspergillus niger [Zhang 2004]
- 2.9 mM for methyl-1,4-benzoquinone (low pH, 35°C); Aspergillus niger [Wohlfahrt 2004]
- 20 mM for 2-deoxy-D-glucose; Talaromyces variabilis [Garzillo 1995]
- 21.9 mM for D-glucose (pH 5.0, 25°C, enzyme fraction 2); Penicillium adametzii [Eryomin 2006]
- 217.4 mM for L-sorbose; Phanerodontia chrysosporium [Kelley 1988, Kelley 1986]
- 22 mM for beta-D-glucose (enzyme adsorbed on 11-(1H-pyrol-11-(1H-pyrol-1-yl)undecane-1-thiol) coated matrix, low enzyme concentration, pH 5.5, temperature not specified in the publication); Aspergillus niger [Seehuber 2013]
- 22 mM for beta-D-glucose (pH 5.5, 25°C, wild-type enzyme); Aspergillus niger [Yu 2011]
- 22 mM for beta-D-glucose (recombinant mutant K424I, pH 7.0, 37°C, with Os-(tpy)(MeCOOH-bpy)Cl2, immobilized enzyme); Penicillium amagasakiense [Suraniti 2013]
- 22 mM for beta-D-glucose (recombinant wild-type enzyme expressed in Saccharomyces cerevisiae, pH 5.5, 25°C); Aspergillus niger [Kovacevic 2014]
- 22 mM for beta-D-glucose (recombinant wild-type enzyme, pH 5.5, 25°C); Aspergillus niger [Blazic 2013]
- 22 mM for beta-D-glucose (soluble enzyme); Aspergillus niger [Constantinides 1973]
- 22.5 mM for beta-D-glucose (0.6 M sodium acetate buffer, pH 4.5); Penicillium amagasakiense [Kalisz 1997]
- 23.19 mM for beta-D-glucose (recombinant wild-type enzyme expressed in Pichia pastoris, pH 7.4, 25°C); Aspergillus niger [Kovacevic 2014]
- 23.2 mM for beta-D-glucose (pH 5.1, 37°C, aniline-modified enzyme); Aspergillus niger [Halalipour 2017]
- 23.7 mM for beta-D-glucose (BTL wild-type strain enzyme); Aspergillus niger [Hatzinikolaou 1996]
- 25 mM for D-glucose (pH 5.5, 40°C); Aspergillus niger [Bhatti 2006]
- 25 mM for L-Threitol (pH 7.5, 30°C); Streptomyces coelicolor [Van Hellemond 2009]
- 25.2 mM for beta-D-glucose (free enzyme); Bombyx mori [Demura 1989]
- 250 mM for 3-butene-1,2-diol (pH 7.5, 30°C); Streptomyces coelicolor [Van Hellemond 2009]
- 26 mM for D-glucose (native enzyme); Aspergillus niger [Nakamura 1976]
- 26-30 mM for beta-D-glucose (enzymes obtained from different companies); Aspergillus niger [Hayashi 1976]
- 27 mM for beta-D-glucose (25°C, pH 6.0, mutant enzyme W430A); Penicillium amagasakiense [Witt 2000]
- 27.9 mM for beta-D-glucose (recombinant enzyme mutant B11 in fusion with Aga2, pH 5.5, 25°C); Aspergillus niger [Blazic 2013]
- 28 mM for beta-D-glucose (periodate-oxidized enzyme); Aspergillus niger [Nakamura 1976]
- 28.1-49.8 mM for 2-deoxy-D-glucose (pH 5.0, 25°C); Talaromyces funiculosus [Semashko 2003]
- 28.26 mM for beta-D-glucose (pH 5.5, temperature not specified in the publication, wild-type enzyme); Aspergillus niger [Petrovic 2017]
- 28.26 mM for beta-D-glucose (recombinant wild-type enzyme expressed in Pichia pastoris, pH 5.5, 25°C); Aspergillus niger [Kovacevic 2014]
- 28.8 mM for beta-D-glucose (recombinant free enzyme, pH 6.0, 30°C); Aspergillus niger [Balistreri 2016]
- 29.7 mM for beta-D-glucose (recombinant immobilized enzyme, pH 6.0, 30°C); Aspergillus niger [Balistreri 2016]
- 3.2 mM for beta-D-glucose (recombinant mutant K424E, pH 7.0, 37°C, with ferrocenemethanol, immobilized enzyme); Penicillium amagasakiense [Suraniti 2013]
- 3.25 mM for methyl-1,4-benzoquinone (pH 2.84, 35°C); Aspergillus niger [Wohlfahrt 2004]
- 3.33 mM for 1,4-benzoquinone (pH 5.5, 35°C); Aspergillus niger [Wohlfahrt 2004]
- 3.4 mM for beta-D-glucose (recombinant mutant K424I, pH 7.0, 37°C, with ferrocenemethanol, immobilized enzyme); Penicillium amagasakiense [Suraniti 2013]
- 3.8 mM for beta-D-glucose (recombinant wild-type enzyme, pH 7.0, 37°C, with ferrocenemethanol, immobilized enzyme); Penicillium amagasakiense [Suraniti 2013]
- 3.97 mM for methyl-1,4-benzoquinone (pH 3.45, 35°C); Aspergillus niger [Wohlfahrt 2004]
- 30 mM for beta-D-glucose (native enzyme); Aspergillus niger [Kalisz 1990]
- 30 mM for beta-D-glucose (pH 6.0, 25°C, glycosylated enzyme); Aspergillus niger [Kalisz 1991]
- 31.8 mM for beta-D-glucose (commercially available enzyme); Aspergillus niger [Hatzinikolaou 1996]
- 32.4 mM for beta-D-glucose (pH 5.1, 37°C, benzoate-modified enzyme); Aspergillus niger [Halalipour 2017]
- 33 mM for beta-D-glucose; Aspergillus niger [Bankar 2009]
- 33 mM for beta-D-glucose (pH 6.0, 25°C, deglycosylated enzyme); Aspergillus niger [Kalisz 1991]
- 33 mM for beta-D-glucose (soluble enzyme); Aspergillus niger [Szajani 1987]
- 33 mM for D-xylose; Talaromyces variabilis [Garzillo 1995]
- 33.4 mM for beta-D-glucose (recombinant wild-type enzyme in fusion with Aga2, pH 5.5, 25°C); Aspergillus niger [Blazic 2013]
- 34.9 mM for beta-D-glucose (at pH 8.2, 40°C); Aspergillus niger [Wang 2010]
- 35 mM for 2-amino-1-pentanol (pH 7.5, 30°C); Streptomyces coelicolor [Van Hellemond 2009]
- 35 mM for beta-D-glucose (deglycosylated enzyme); Aspergillus niger [Kalisz 1990]
- 350 mM for glycerol (pH 7.5, 30°C); Streptomyces coelicolor [Van Hellemond 2009]
- 36 mM for beta-D-glucose (25°C, pH 6.0, mutant enzyme N518T); Penicillium amagasakiense [Witt 2000]
- 36 mM for D-mannitol (pH 7.5, 30°C); Streptomyces coelicolor [Van Hellemond 2009]
- 37 mM for beta-D-glucose (native enzyme); Aspergillus niger [Takegawa 1989]
- 37-38 mM for beta-D-glucose; Phanerodontia chrysosporium, Aspergillus niger [Kelley 1988, Kelley 1986, Takegawa 1989]
- 38 mM for beta-D-glucose; Phanerodontia chrysosporium [Kelley 1988, Kelley 1986]
- 38 mM for beta-D-glucose (carbohydrate-depleted enzyme); Aspergillus niger [Takegawa 1989]
- 38.1 mM for beta-D-glucose (at pH 8.2, 50°C); Aspergillus niger [Wang 2010]
- 384 mM for D-xylose (recombinant enzyme); Penicillium amagasakiense [Witt 1998]
- 4 mM for beta-D-glucose (immobilized enzyme, immobilized membrane with ratio stretching 1.25); Bombyx mori [Demura 1989]
- 4-5.4 mM for beta-D-glucose (immobilized enzyme); Aspergillus niger [Takegawa 1989]
- 4.4 mM for beta-D-glucose (0.6 M sodium acetate buffer, pH 6); Penicillium amagasakiense [Kalisz 1997]
- 4.5 mM for beta-D-glucose (immobilized enzyme, methanol treated); Bombyx mori [Demura 1989]
- 4.98 mM for methyl-1,4-benzoquinone (pH 3.88, 35°C); Aspergillus niger [Wohlfahrt 2004]
- 42 mM for 4-pentene-1,2-diol (pH 7.5, 30°C); Streptomyces coelicolor [Van Hellemond 2009]
- 42.9-70.7 mM for D-xylose (pH 5.0, 25°C); Talaromyces funiculosus [Semashko 2003]
- 430 mM for L-arabinose (pH 7.5, 30°C); Streptomyces coelicolor [Van Hellemond 2009]
- 44 mM for beta-D-glucose (immobilized enzyme); Aspergillus niger [Szajani 1987]
- 44 mM for D-mannose; Talaromyces variabilis [Garzillo 1995]
- 44.9 mM for beta-D-glucose (at pH 8.2, 60°C); Aspergillus niger [Wang 2010]
- 480 mM for 3-butenol (pH 7.5, 30°C); Streptomyces coelicolor [Van Hellemond 2009]
- 5 mM for beta-D-glucose (0.1 M sodium acetate buffer, pH 5); Penicillium amagasakiense [Kalisz 1997]
- 5.2 mM for beta-D-glucose (0.1 M sodium acetate buffer, pH 6); Penicillium amagasakiense [Kalisz 1997]
- 5.4 mM for beta-D-glucose (immobilized enzyme, immobilized membrane with ratio stretching 3); Bombyx mori [Demura 1989]
- 5.7 mM for beta-D-glucose (native enzyme); Penicillium amagasakiense [Witt 1998]
- 5.7 mM for methyl-1,4-benzoquinone (pH 4.27, 35°C); Aspergillus niger [Wohlfahrt 2004]
- 5.8 mM for beta-D-glucose (25°C, pH 6.0, mutant enzyme H520A); Penicillium amagasakiense [Witt 2000]
- 50 mM for beta-D-glucose (pH 6.01, 35°C); Aspergillus niger [Wohlfahrt 2004]
- 50.3 mM for beta-D-glucose (native enzyme, using O2 as cosubstrate, pH 6.5, 70°C); Aspergillus niger [Courjean 2011]
- 513 mM for beta-D-glucose (25°C, pH 6.0, mutant enzyme R516K); Penicillium amagasakiense [Witt 2000]
- 52 mM for 1,2-pentanediol (pH 7.5, 30°C); Streptomyces coelicolor [Van Hellemond 2009]
- 53.24 mM for beta-D-glucose (pH 4.5, 60°C); Aspergillus tubingensis [Kriaa 2020b]
- 537 mM for beta-D-glucose (pH 2.84, 35°C); Aspergillus niger [Wohlfahrt 2004]
- 55.2 mM for beta-D-glucose (at pH 8.2, 70°C); Aspergillus niger [Wang 2010]
- 55.5 mM for D-maltose; Phanerodontia chrysosporium [Kelley 1988, Kelley 1986]
- 57.3 mM for D-maltose (pH 5.0, 25°C); Talaromyces funiculosus [Semashko 2003]
- 6 mM for beta-D-glucose; Talaromyces variabilis [Garzillo 1995]
- 6.2 mM for beta-D-glucose; Talaromyces pinophilus [Rando 1997]
- 6.2 mM for beta-D-glucose (25°C, pH 6.0, wild-type enzyme); Penicillium amagasakiense [Witt 2000]
- 6.2 mM for beta-D-glucose (recombinant enzyme); Penicillium amagasakiense [Witt 1998]
- 6.22 mM for methyl-1,4-benzoquinone (pH 4.52, 35°C); Aspergillus niger [Wohlfahrt 2004]
- 6.3 mM for beta-D-glucose (deglycosylated enzyme); Penicillium amagasakiense [Witt 1998]
- 6.3 mM for beta-D-glucose (wild-type enzyme conjugated to gold nanoparticles, pH and temperature not specified in the publication); Aspergillus niger [Holland 2011]
- 6.4 mM for beta-D-glucose (0.1 M sodium phosphate buffer, pH 7); Penicillium amagasakiense [Kalisz 1997]
- 6.63 mM for methyl-1,4-benzoquinone (pH 4.82, 35°C); Aspergillus niger [Wohlfahrt 2004]
- 6.7 mM for beta-D-glucose (0.1 M potassium phosphate buffer, pH 7); Penicillium amagasakiense [Kalisz 1997]
- 6.7 mM for beta-D-glucose (25°C, pH 6.0, mutant enzyme H520V); Penicillium amagasakiense [Witt 2000]
- 6.94 mM for methyl-1,4-benzoquinone (pH 6.01, 35°C); Aspergillus niger [Wohlfahrt 2004]
- 65.7 mM for beta-D-glucose (pH 6.0, 30°C); Penicillium sp. MX3343 [Yuan 2020]
- 67 mM for beta-D-glucose (pH 4.82, 35°C); Aspergillus niger [Wohlfahrt 2004]
- 7 mM for methyl-1,4-benzoquinone (pH 7, 35°C); Aspergillus niger [Wohlfahrt 2004]
- 7.1 mM for beta-D-glucose (0.1 M sodium acetate buffer, pH 4.5); Penicillium amagasakiense [Kalisz 1997]
- 7.9 mM for beta-D-glucose (randomly mixed polyethyleneimine/GOD); Aspergillus niger [Zhang 2004]
- 71.2 mM for beta-D-glucose (native enzyme, using ferrocinium-methanol as cosubstrate, pH 6.5, 70°C); Aspergillus niger [Courjean 2011]
- 72 mM for beta-D-glucose (immobilized enzyme); Aspergillus niger [Constantinides 1973]
- 733 mM for beta-D-glucose (25°C, pH 6.0, mutant enzyme R516Q); Penicillium amagasakiense [Witt 2000]
- 76.9-126.3 mM for D-galactose (pH 5.0, 25°C); Talaromyces funiculosus [Semashko 2003]
- 78 mM for beta-D-glucose (25°C, pH 6.0, mutant enzyme F418); Penicillium amagasakiense [Witt 2000]
- 8 mM for beta-D-glucose (enzyme adsorbed on 11-(1H-pyrol-11-(1H-pyrol-1-yl)undecane-1-thiol) coated matrix, high enzyme concentration, pH 5.5, temperature not specified in the publication); Aspergillus niger [Seehuber 2013]
- 8.1 mM for beta-D-glucose (0.1 M potassium phosphate buffer, pH 6); Penicillium amagasakiense [Kalisz 1997]
- 8.2 mM for beta-D-glucose (mutant H447C conjugated to gold nanoparticles, pH and temperature not specified in the publication); Aspergillus niger [Holland 2011]
- 8.3 mM for 2-deoxy-D-glucose (recombinant enzyme); Penicillium amagasakiense [Witt 1998]
- 83 mM for 1-phenyl-1,2-ethanediol (pH 7.5, 30°C); Streptomyces coelicolor [Van Hellemond 2009]
- 86 mM for (S)-1-phenyl-1,2-ethanediol (pH 7.5, 30°C); Streptomyces coelicolor [Van Hellemond 2009]
- 87 mM for beta-D-glucose (pH 4.52, 35°C); Aspergillus niger [Wohlfahrt 2004]
- 89.13 mM for beta-D-glucose (pH 6.0, 37°C); Aspergillus niger [Jithendar 2015]
- 89.13 mM for beta-D-glucose (pH and temperature not specified in the publication); Aspergillus niger [Jagathy 2017]

References:
[Kelley 1988] Kelley, R.L.; Reddy, C.A. Glucose oxidase of Phanerochaete chrysosporium (1988), Methods Enzymol., 161, 307-316.
[Kelley 1986] Kelley, R.L.; Reddy, C.A. Purification and characterization of glucose oxidase from ligninolytic cultures of Phanerochaete chrysosporium (1986), J. Bacteriol., 166, 269-274.
[Demura 1989] Demura, M.; Asakura, T. Immobilization of glucose oxidase with Bombyx mori silk fibroin by only stretching treatment and its application to glucose sensor (1989), Biotechnol. Bioeng., 33, 598-603.
[Takegawa 1989] Takegawa, K.; Fujiwara, K.; Iwahara, S.; Yamamoto, K.; Tochikura, T. Effect of deglycosylation of N-linked sugar chains on glucose oxidase from Aspergillus niger (1989), Biochem. Cell Biol., 67, 460-464.
[Szajani 1987] Szajani, B.; Molnar, A.; Klamar, G.; Kalman, M. Preparation, characterization, and potential application of an immobilized glucose oxidase (1987), Appl. Biochem. Biotechnol., 14, 37-47.
[Cho 1978] Cho, Y.K.; Bailey, J.E. Immobilization of enzymes on activated carbon: Properties of immobilized glucoamylase, glucose oxidase, and gluconolactone (1978), Biotechnol. Bioeng., 20, 1651-1665.
[Nakamura 1976] Nakamura, S.; Hayashi, S.; Koga, K. Effect of periodate oxidation on the structure and properties of glucose oxidase (1976), Biochim. Biophys. Acta, 445, 294-308.
[Constantinides 1973] Constantinides, A.; Vieth, W.R.; Fernandes, P.M. Characterization of glucose oxidase immobilized on collagen (1973), Mol. Cell. Biochem., 1, 127-133.
[Bentley 1963] Bentley, R. Glucose oxidase (1963), The Enzymes, 2nd Ed. (Boyer, P. D. , Lardy, H. , Myrbäck, K. , eds. ), 7, 567-586.
[Nakamatsu 1975] Nakamatsu, T.; Akamatsu, T.; Miyajima, R.; Shio, I. Microbial production of glucose oxidase (1975), Agric. Biol. Chem., 39, 1803-1811.
[Hayashi 1976] Hayashi, S.; Nakamura, S. Comparison of fungal glucose oxidases. Chemical, physicochemical and immunological studies (1976), Biochim. Biophys. Acta, 438, 37-48.
[Kalisz 1990] Kalisz, H.M.; Hecht, H.J.; Schomburg, D.; Schmid, R.D. Crystallization and preliminary X-ray diffraction studies of a deglycosylated glucose oxidase from Aspergillus niger (1990), J. Mol. Biol., 213, 207-209.
[Schepartz 1964] Schepartz, A.I.; Subers, M.H. Glucose oxidase of honey. I. Purification and some general properties of the enzyme (1964), Biochim. Biophys. Acta, 85, 228-237.
[Voet 1984] Voet, J.G.; Andersen, E.C. Electrostatic control of enzyme reactions: the mechanism of inhibition of glucose oxidase by putrescine (1984), Arch. Biochem. Biophys., 233, 88-92.
[Kim 1991] Kim, J.M.; Schmid, R.D. Comparison of Penicillium amagasakiense glucose oxidase purified as glyco- and aglyco-proteins (1991), FEMS Microbiol. Lett., 78, 221-226.
[Shin 1993] Shin, K.S.; Youn, H.D.; Han, Y.H.; Kang, S.O.; Hah, Y.C. Purification and characterization of D-glucose oxidase from white-rot fungus Pleurotus ostreatus (1993), Eur. J. Biochem., 215, 747-752.
[Garzillo 1995] Garzillo, A.M.V.; Di Paolo, S.; Fenice, M.; Petruccioli, M.; Buonocore, V.; Federici, F. Production, purification and characterization of glucose oxidase from Penicillium variabile P16 (1995), Biotechnol. Appl. Biochem., 22, 169-178.
[Hatzinikolaou 1996] Hatzinikolaou, D.G.; Hansen, O.C.; Macris, B.J.; Tingey, A.; Kekos, D.; Goodenough, P.; Stougaard, P. A new glucose oxidase from Aspergillus niger: characterization and regulation studies of enzyme and gene (1996), Appl. Microbiol. Biotechnol., 46, 371-381.
[Kalisz 1997] Kalisz, H.M.; Hendle, J.; Schmid, R.D. Structural and biochemical properties of glycosylated and deglycosylated glucose oxidase from Penicillium amagasakiense (1997), Appl. Microbiol. Biotechnol., 47, 502-507.
[Rando 1997] Rando, D.; Kohring, G.W.; Giffhorn, F. Production, purification and characterization of glucose oxidase from a newly isolated strain of Penicillium pinophilum (1997), Appl. Microbiol. Biotechnol., 48, 34-40.
[Witt 1998] Witt, S.; Singh, M.; Kalisz, H.M. Structural and kinetic properties of nonglycosylated recombinant Penicillium amagasakiense glucose oxidase expressed in Escherichia coli (1998), Appl. Environ. Microbiol., 64, 1405-1411.
[Zhang 2004] Zhang, W.; Huang, Y.; Dai, H.; Wang, X.; Fan, C.; Li, G. Tuning the redox and enzymatic activity of glucose oxidase in layered organic films and its application in glucose biosensors (2004), Anal. Biochem., 329, 85-90.
[Semashko 2003] Semashko, T.V.; Mikhailova, R.V.; Eremin, A.N. Extracellular glucose oxidase of Penicillium funiculosum 46.1 (2003), Appl. Biochem. Microbiol., 39, 368-374.
[Ivanova 2003] Ivanova, E.V.; Ershov, A.Y.; Laurinavicius, V.; Meskus, R.; Ryabov, A.D. Comparative kinetic study of D-glucose oxidation by ruthenium(III) compounds catalyzed by FAD-dependent glucose oxidase and PQQ-dependent glucose dehydrogenase (2003), Biochemistry, 68, 407-415.
[Jan 2004] Jan, U.; Husain, Q. Preparation of a highly stable, very active and high-yield multilayered assembly of glucose oxidase using carbohydrate-specific polyclonal antibodies (2004), Biotechnol. Appl. Biochem., 39, 233-239.
[Gupta 2003] Gupta, S.; Mukhopadhyay, L.; Moulik, S.P. Kinetics in microemulsion V. Glucose oxidase catalyzed oxidation of beta-D-glucose in aqueous, micellar and water-in-oil microemulsion media (2003), Indian J. Biochem. Biophys., 40, 340-349.
[Wohlfahrt 2004] Wohlfahrt, G.; Trivic, S.; Zeremski, J.; Pericin, D.; Leskovac, V. The chemical mechanism of action of glucose oxidase from Aspergillus niger (2004), Mol. Cell. Biochem., 260, 69-83.
[Eryomin 2006] Eryomin, A.N.; Makarenko, M.V.; Zhukovskaya, L.A.; Mikhailova, R.V. Isolation and characterization of extracellular glucose oxidase from Penicillium adametzii LF F-2044.1 (2006), Appl. Biochem. Microbiol., 42, 304-311.
[Tetianec 2005] Tetianec, L.; Kulys, J. Study of kinetics of Aspergillus niger glucose oxidase reaction with pentacyanoferrates containing nucleophilic ligands (2005), Biologija (Vilnius), 4, 43-47.
[Bhatti 2006] Bhatti, H.N.; Madeeha, M.; Asgher, M.; Batool, N. Purification and thermodynamic characterization of glucose oxidase from a newly isolated strain of Aspergillus niger (2006), Can. J. Microbiol., 52, 519-524.
[Crognale 2006] Crognale, S.; Pulci, V.; Brozzoli, V.; Petruccioli, M.; Federici, F. Expression of Penicillium variabile P16 glucose oxidase gene in Pichia pastoris and characterization of the recombinant enzyme (2006), Enzyme Microb. Technol., 39, 1230-1235.
[Simpson 2007] Simpson, C.; Jordaan, J.; Gardiner, N.S.; Whiteley, C. Isolation, purification and characterization of a novel glucose oxidase from Penicillium sp. CBS 120262 optimally active at neutral pH (2007), Protein Expr. Purif., 51, 260-266.
[Zargari 2007] Zargari, A.; Selander, C.; Rasool, O.; Ghanem, M.; Gadda, G.; Crameri, R.; Scheynius, A. Mala s12 is a major allergen in patients with atopic eczema and has sequence similarities to the GMC oxidoreductase family (2007), Allergy, 62, 695-703.
[Van Hellemond 2009] Van Hellemond, E.; Vermote, L.; Koolen, W.; Sonke, T.; Zandvoort, E.; Heuts, D.; Janssen, D.; Fraaije, M. Exploring the biocatalytic scope of alditol oxidase from Streptomyces coelicolor (2009), Adv. Synth. Catal., 351, 1523-1530.
[Guo 2010] Guo, Y.; Lu, F.; Zhao, H.; Tang, Y.; Lu, Z. Cloning and heterologous expression of glucose oxidase gene from Aspergillus niger Z-25 in Pichia pastoris (2010), Appl. Biochem. Biotechnol., 162, 498-509.
[Wong 2008] Wong, C.M.; Wong, K.H.; Chen, X.D. Glucose oxidase: natural occurrence, function, properties and industrial applications (2008), Appl. Microbiol. Biotechnol., 78, 927-938.
[Jairajpuri 2008] Jairajpuri, D.S.; Fatima, S.; Saleemuddin, M. Complexing of glucose oxidase with anti-glucose oxidase antibodies or the F(ab)(2)/F(ab) fragments derived therefrom protects both the enzyme and antibody/antibody fragments against glycation (2008), Biochemistry, 73, 1235-1241.
[Gao 2009] Gao, F.; Courjean, O.; Mano, N. An improved glucose/O2 membrane-less biofuel cell through glucose oxidase purification (2009), Biosens. Bioelectron., 25, 356-361.
[Bankar 2009] Bankar, S.B.; Bule, M.V.; Singhal, R.S.; Ananthanarayan, L. Glucose oxidase - an overview (2009), Biotechnol. Adv., 27, 489-501.
[Paz-Alfaro 2009] Paz-Alfaro, K.J.; Ruiz-Granados, Y.G.; Uribe-Carvajal, S.; Sampedro, J.G. Trehalose-mediated thermal stabilization of glucose oxidase from Aspergillus niger (2009), J. Biotechnol., 141, 130-136.
[Eryomin 2009] Eryomin, A.; Zhukovskaya, L.; Mikhailova, R. Effect of salts and Triton X-100 on ultrafiltration purification and properties of extracellular glucose oxidase from Penicillium adametzii LF F-2044.1 (2009), Appl. Biochem. Microbiol., 45, 248-257.
[Bhatti 2009] Bhatti, H.; Saleem, N. Characterization of glucose oxidase from Penicillium notatum (2009), Food Technol. Biotechnol., 47, 331-335.
[Courjean 2011] Courjean, O.; Mano, N. Recombinant glucose oxidase from Penicillium amagasakiense for efficient bioelectrochemical applications in physiological conditions (2011), J. Biotechnol., 151, 122-129.
[Wang 2010] Wang, Q.; Xu, W.; Wu, P.; Zhang, H.; Cai, C.; Zhao, B. New insights into the effects of thermal treatment on the catalytic activity and conformational structure of glucose oxidase studied by electrochemistry, IR spectroscopy, and theoretical calculation (2010), J. Phys. Chem. B, 114, 12754-12764.
[Cao 2012] Cao, X.; Li, Y.; Zhang, Z.; Yu, J.; Qian, J.; Liu, S. Catalytic activity and stability of glucose oxidase/horseradish peroxidase co-confined in macroporous silica foam (2012), Analyst, 137, 5785-5791.
[Kagan 2013] Kagan, M.; Kivirand, K.; Rinken, T. Modulation of enzyme catalytic properties and biosensor calibration parameters with chlorides: Studies with glucose oxidase (2013), Enzyme Microb. Technol., 53, 278-282.
[Holland 2011] Holland, J.T.; Lau, C.; Brozik, S.; Atanassov, P.; Banta, S. Engineering of glucose oxidase for direct electron transfer via site-specific gold nanoparticle conjugation (2011), J. Am. Chem. Soc., 133, 19262-19265.
[Seehuber 2013] Seehuber, A.; Dahint, R. Conformation and activity of glucose oxidase on homogeneously coated and nanostructured surfaces (2013), J. Phys. Chem. B, 117, 6980-6989.
[Witt 2000] Witt, S.; Wohlfahrt, G.; Schomburg, D.; Hecht, H.-J.; Kalisz, H.M. Conserved arginine-516 of Penicillium amagasakiense glucose oxidase is essential for the efficient binding of beta-D-glucose (2000), Biochem. J., 347, 553-559.
[Kalisz 1991] Kalisz, H.M.; Hecht, H.J.; Schomburg, D.; Schmid, R.D. Effects of carbohydrate depletion on the structure, stability and activity of glucose oxidase from Aspergillus niger (1991), Biochim. Biophys. Acta, 1080, 138-142.
[Mecheri 2015] Mecheri, B.; De Porcellinis, D.; Campana, P.T.; Rainer, A.; Trombetta, M.; Marletta, A.; Oliveira, O.N.; Licoccia, S. Tuning structural changes in glucose oxidase for enzyme fuel cell applications (2015), ACS Appl. Mater. Interfaces, 7, 28311-28318 .
[Yu 2014] Yu, J.; Zhang, Y.; Liu, S. Enzymatic reactivity of glucose oxidase confined in nanochannels (2014), Biosens. Bioelectron., 55, 307-312 .
[Halalipour 2017] Halalipour, A.; Duff, M.R.; Howell, E.E.; Reyes-De-Corcuera, J.I. Glucose oxidase stabilization against thermal inactivation using high hydrostatic pressure and hydrophobic modification (2017), Biotechnol. Bioeng., 114, 516-525 .
[Suraniti 2013] Suraniti, E.; Courjean, O.; Gounel, S.; Tremey, E.; Mano, N. Uncovering and redesigning a key amino acid of glucose oxidase for improved biotechnological applications (2013), Electroanalysis, 25, 606-611 .
[Balistreri 2016] Balistreri, N.; Gaboriau, D.; Jolivalt, C.; Launay, F. Covalent immobilization of glucose oxidase on mesocellular silica foams Characterization and stability towards temperature and organic solvents (2016), J. Mol. Catal. B, 127, 26-33 .
[Meng 2014] Meng, Y.; Zhao, M.; Yang, M.; Zhang, Q.; Hao, J.; Meng, Y. Production and characterization of recombinant glucose oxidase from Aspergillus niger expressed in Pichia pastoris (2014), Lett. Appl. Microbiol., 58, 393-400 .
[Kovacevic 2014] Kovacevic, G.; Blazic, M.; Draganic, B.; Ostafe, R.; Gavrovic-Jankulovic, M.; Fischer, R.; Prodanovic, R. Cloning, heterologous expression, purification and characterization of M12 mutant of Aspergillus niger glucose oxidase in yeast Pichia pastoris KM71H (2014), Mol. Biotechnol., 56, 305-311 .
[Blazic 2013] Blazic, M.; Kovacevic, G.; Prodanovic, O.; Ostafe, R.; Gavrovic-Jankulovic, M.; Fischer, R.; Prodanovic, R. Yeast surface display for the expression, purification and characterization of wild-type and B11 mutant glucose oxidases (2013), Protein Expr. Purif., 89, 175-180 .
[Jithendar 2015] Jithendar, T.; Sairam, K.; Verma, V. Research journal of pharmaceutical, biological and chemical sciences purification, characterization, thermostability and shelf life studies of glucose oxidase from Aspergillus niger PIL7 (2015), Res. J. Pharm. Biol. Chem. Sci., 6, 1666-1678 .
[Yu 2011] Yu, E.; Prodanovic, R.; Güven, G.; Ostafe, R.; Schwaneberg, U. Electrochemical oxidation of glucose using mutant glucose oxidase from directed protein evolution for biosensor and biofuel cell applications (2011), Appl. Biochem. Biotechnol., 165, 1448-1457 .
[Zhao 2009] Zhao, X.; Jia, H.; Kim, J.; Wang, P. Kinetic limitations of a bioelectrochemical electrode using carbon nanotube-attached glucose oxidase for biofuel cells (2009), Biotechnol. Bioeng., 104, 1068-1074 .
[Yuivar 2017] Yuivar, Y.; Barahona, S.; Alcaino, J.; Cifuentes, V.; Baeza, M. Biochemical and thermodynamical characterization of glucose oxidase, invertase, and alkaline phosphatase secreted by antarctic yeasts (2017), Front. Mol. Biosci., 4, 86 .
[Petrovic 2017] Petrovic, D.; Frank, D.; Kamerlin, S.C.L.; Hoffmann, K.; Strodel, B. Shuffling active site substate populations affects catalytic activity the case of glucose oxidase (2017), ACS Catal., 7, 6188-6197 .
[Kriaa 2020b] Kriaa, M.; Hammami, I.; Sahnoun, M.; Azebou, M.; Triki, M.; Kammoun, R. Purification, biochemical characterization and antifungal activity of a novel Aspergillus tubingensis glucose oxidase steady on broad range of pH and temperatures (2020), Bioprocess Biosyst. Eng., 38, 2155-2166 .
[Yuan 2020] Yuan, M.; Ning, C.; Yang, S.; Liang, Q.; Mou, H.; Liu, Z. A new cold-active glucose oxidase from Penicillium high-level expression and application in fish preservation (2020), Front. Microbiol., 11, 606007 .
[Jagathy 2017] Jagathy, K.; Kalpana, K.; Rajeshkumar, S. Production, optimization, characterization and immobilization of glucose oxidase from Aspergillus species (2017), Res. J. Pharm. Technol., 10, 1924-1928 .
[Kang 2017] Kang, Z.; Jiao, K.; Yu, C.; Dong, J.; Peng, R.; Hu, Z.; Jiao, S. Direct electrochemistry and bioelectrocatalysis of glucose oxidase in CS/CNC film and its application in glucose biosensing and biofuel cells (2017), RSC Adv., 7, 4572-4579 .
[Wu 2017] Wu, Y.; Chu, L.; Liu, W.; Jiang, L.; Chen, X.; Wang, Y.; Zhao, Y. The screening of metal ion inhibitors for glucose oxidase based on the peroxidase-like activity of nano-Fe3O4 (2017), RSC Adv., 7, 47309-47315 .